Relations of Homo sapiens MIR22 in Comparative Toxicogenomics Database, through Pathway Commons
This database curates links between chemicals and genes. Its gene-to-gene pairs are inferred by rule, often only because both genes are linked to the same chemical, so the cited papers may not show a direct effect.

MIR22 changes the state of PTK2 [PMID 28161397].
MIR22 controls expression of CASP1 [PMID 30927257]; CASP3 [PMID 28161397]; CXCL8 [PMID 28161397]; ELAVL1 [PMID 37451322]; IL1B [PMID 30927257]; IL6 [PMID 28161397]; NLRP3 [PMID 30927257]; PDCD4 [PMID 25969534].
MIR22 has its expression controlled by MAP2K1 [PMID 37451322].
MIR22 is affected by 17beta-estradiol [PMID 24740835]; 17beta-hydroxy-5alpha-androstan-3-one [PMID 23052036]; 2-(2-amino-3-methoxyphenyl)chromen-4-one [PMID 25969534]; Benzo[k]fluoranthene [PMID 23993976]; Silver [PMID 26551752]; actinomycin D [PMID 25969534]; all-trans-retinoic acid [PMID 23284745]; amsacrine [PMID 37451322]; biphenyl-4-amine [PMID 24857880]; calcitriol [PMID 21592394]; cisplatin [PMID 21274007]; curcumin [PMID 26244872]; dehydroepiandrosterone [PMID 25969534]; endosulfan [PMID 28161397]; fenhexamid [PMID 23052036]; fludioxonil [PMID 23052036]; paracetamol [PMID 19246379, 25092309, 25359176, 27397436, 28545106]; progesterone [PMID 30328349]; rifampicin [PMID 24552687]; rotenone [PMID 30927257]; sodium arsenite [PMID 27054085, 29207610, 32068019, 34032870]; testosterone [PMID 20600201, 21592394, 22009729]; tetraphene [PMID 23993976]; triclocarban [PMID 24740835]; triclosan [PMID 24740835].
MIR22 is affected by wortmannin [PMID 25969534].